Kinetic measurements of one enzymatic reaction
Plasmodium falciparum: protein acetyllysine N-acetyltransferase (EC 2.3.1.286), EP300 (Q09472), Sir2A (Q8IE47). Source: Plasmodium falciparum Sir2 is an NAD+-dependent deacetylase and an acetyllysine-dependent and acetyllysine-independent NAD+ glycohydrolase (PMID 18729382).
  - forward direction; rate law Michaelis-Menten; recombinant; 30 °C; concentration(Nicotinamide) 0 to 0.0008 M, kcat 0.064 ± 0.002 s^-1, concentration(unknown compound) 5e-07 M, concentration(acetylated p300-peptide) 0.0002 M, Km(Nicotinamide) 8e-05 ± 7e-06 M, concentration(NAD+) 0.0004 M

Reaction: NAD+ + Nicotinamide + acetylated p300-peptide <-> NAD+ + Nicotinamide + acetylated p300-peptide (SABIO-RK)